A compound

Properties
  Formula: C12H18O13
  Exact mass: 370.0747
  Mol weight: 370.26

Reactions
  Pectate + H2O <=> this compound + Pectate (R02360, EC 3.2.1.15, 3.2.1.82)
  this compound + H2O <=> 2 D-Galacturonate (R07413, EC 3.2.1.67)
  this compound <=> 4-Deoxy-L-threo-hex-4-enopyranuronate + D-Galacturonate (R13198, EC 4.2.2.6)

Pathways
  Pentose and glucuronate interconversions (map00040)
  Metabolic pathways (map01100)
  Microbial metabolism in diverse environments (map01120)
  ABC transporters (map02010)

Modules
  Pectin degradation (M00081)

This compound is Digalacturonate.
KEGG compound C02273
Also called: Digalacturonic acid; alpha-D-Galacturonosyl-(1->4)-D-galacturonate

Comment
  Same as: G02614

Cross-references
  CAS: 5894-59-7
  PubChem: 5333
  ChEBI: 141006 33809
  J-GLOBAL: J506.523B
